# SIK1

Organism: Mus musculus
Source: iPTMnet
Note: the organism is that of the substrates

Substrates (phosphorylation sites) (4):
- Crtc2 (CREB regulated transcription coactivator 2): S171 (UniProt); PMID 16148943
- Hdac4 (histone deacetylase 4): S245 (UniProt); S465 (UniProt); PMID 17468767
- Hdac5 (histone deacetylase 5): S250 (UniProt); S488 (UniProt); PMID 17468767
- Srebf1 (sterol regulatory element binding transcription factor 1): S331 (UniProt); S332 (UniProt); S395 (UniProt); PMID 19244231
